SBML model, repository sybila/biodivine-boolean-models: Glucose Repression Signaling 2009 (part 2 of 2)

Publication: PMID 19144179

Background In the yeast Saccharomyces cerevisiae, the presence of high levels of glucose leads to an array of down-regulatory effects known as glucose repression. This process is complex due to the presence of feedback loops and crosstalk between different pathways, complicating the use of intuitive approaches to analyze the system. Results We established a logical model of yeast glucose repression, formalized as a hypergraph. The model was constructed based on verified regulatory interactions and it includes 50 gene transcripts, 22 proteins, 5 metabolites and 118 hyperedges. We computed the logical steady states of all nodes in the network in order to simulate wildtype and deletion mutant responses to different sugar availabilities. Evaluation of the model predictive power was achieved by comparing changes in the logical state of gene nodes with transcriptome data. Overall, we observed 71% true predictions, and analyzed sources of errors and discrepancies for the remaining. Conclusion Though the binary nature of logical (Boolean) models entails inherent limitations, our model constitutes a primary tool for storing regulatory knowledge, searching for incoherencies in hypotheses and evaluating the effect of deleting regulatory elements involved in glucose repression.

- Mth1p [cytosol]: symbol S_46; initial 0; levels 0-1. Represents the protein: Protein MTH1 Regulator of Rgt1 activity
- HXT1 [cytosol]: symbol S_47; initial 0; levels 0-1. Low-affinity glucose transporter HXT1 UniProt ID: P32465 Gene Name: HXT1
- MALS [cytosol]: symbol S_48; initial 0; levels 0-1. Maltase
- HXT4 [cytosol]: symbol S_49; initial 0; levels 0-1. Low-affinity glucose transporter HXT4 UniProt ID: P32467 Gene Name: HXT4
- MEL1 [cytosol]: symbol S_50; initial 0; levels 0-1. Melibiase, secreted galactosidase
- Snf1p [cytosol]: symbol S_54; initial 0; levels 0-1. Represents the protein: Carbon catabolite-derepressing protein kinase
- MIG3 [cytosol]: symbol S_55; initial 0; levels 0-1. Represents the gene of the transcription factor: Transcription corepressor MIG3 UniProt ID: P39943
- Gal1p [cytosol]: symbol S_56; initial 0; levels 0-1. Protein of Galactokinase, posttranslational regulator of Gal80
- MalTp [cytosol]: symbol S_59; initial 0; levels 0-1. Regulatory protein of MalT
- maltose_int [cytosol]: symbol S_60; initial 0; levels 0-1. internal maltose
- CAT8 [cytosol]: symbol S_61; initial 0; levels 0-1. Regulatory protein CAT8 gene Transcriptional activator
- PCK1 [cytosol]: symbol S_62; initial 0; levels 0-1. Gene transcript of Phosphoenolpyruvate carboxykinase
- MTH1 [cytosol]: symbol S_63; initial 0; levels 0-1. Represents the gene of: Protein MTH1 Regulator of Rgt1 activity UniProt ID: P35198
- 4ORFs [cytosol]: symbol S_64; initial 0; levels 0-1. Putative Open Reading Frames
- GAL10 [cytosol]: symbol S_65; initial 0; levels 0-1. UDP-glucose-4-epimerase UniProt AccessionID: Q14376
- MIG2 [cytosol]: symbol S_67; initial 0; levels 0-1. Represents the gene of the transcription factor: Regulatory protein MIG2 UniProt ID: P53035 Gene name: MIG2
- MDH2 [cytosol]: symbol S_68; initial 0; levels 0-1. Cytoplasmic malate dehydrogenase
- HXT2 [cytosol]: symbol S_69; initial 0; levels 0-1. High-affinity glucose transporter HXT1 UniProt ID: P23585 Gene Name: HXT2
- Std1p [cytosol]: symbol S_70; initial 0; levels 0-1. Represents the protein: Protein STD1 Regulator of Rgt1 activity UniProt ID: Q02794
- HXT5 [cytosol]: symbol S_71; initial 0; levels 0-1. Hexotransporter 5 UniProt AccessionID: P38695
- Gal2p [cytosol]: symbol S_72; initial 0; levels 0-1. Protein of Galactose permease
- Glc7Reg1 [cytosol]: symbol S_73; initial 0; levels 0-1. Serine/threonine-protein phosphatase PP1-2 UniProt ID: P32598 cAMP-dependent protein kinase regulatory subunit

Logical rules
- Gal80p [cytosol]: level 1 if S_21 = 1 and not (S_56 = 1 or S_10 = 1); otherwise 0
   inputs: Gal3p [cytosol] (inhibits), GAL80 [extracellular] (activates), Gal1p [cytosol] (inhibits)
   GAL80 positively regulates Gal80p [1]. Gal3p negatively regulates Gal80p [1]. Gal1p negatively regulates Gal80p [1].
- GAL1 [cytosol]: level 1 if S_22 = 1 and not (S_45 = 1); otherwise 0
   inputs: Mig1p [cytosol] (inhibits), Gal4p [cytosol] (activates)
   GAL1 is positively regulated by Gal4p [1, 2]. GAL1 is negatively regulated by Mig1p [1, 2, 3]
- JEN1 [cytosol]: level 1 if S_6 = 1; otherwise 0
   inputs: Cat8p [cytosol] (activates)
   JEN1 is activated by Cat8p [1, 2]
- FBP1 [cytosol]: level 1 if S_6 = 1 or S_17 = 1; otherwise 0
   inputs: Sip4p [cytosol] (activates), Cat8p [cytosol] (activates)
   Cat8p positively regulates FBP1 [1, 2, 3]. Sip4p positively regulates FBP1 [1, 2, 3].
- HXT8 [cytosol]: level 1 if not (S_26 = 1); otherwise 0
   inputs: Rgt1p [cytosol] (inhibits)
   Rgt1p is an inhibitor of HXT8 [1,2]
- Cat8p [cytosol]: level 1 if S_61 = 1 and S_54 = 1; otherwise 0
   inputs: Snf1p [cytosol] (activates), CAT8 [cytosol] (activates)
   Snf1p positively regulates Cat8p [1]. CAT8 positively regulates Cat8p [1]
- Mig2p [cytosol]: level 1 if S_67 = 1; otherwise 0
   inputs: MIG2 [cytosol] (activates)
   MIG2 activates Mig2p [1, 2, 3].
- Gal3p [cytosol]: level 1 if S_35 = 1 and S_28 = 1; otherwise 0
   inputs: GAL3 [cytosol] (activates), galactose_int [cytosol] (activates)
   GAL3 in conjunction with galactose_int positively regulates Gal3p [1]
- SIP4 [cytosol]: level 1 if S_6 = 1; otherwise 0
   inputs: Cat8p [cytosol] (activates)
   Activated by Cat8p [1, 2, 3, 4]
- SUC2 [cytosol]: level 1 if not (S_45 = 1 or S_7 = 1); otherwise 0
   inputs: Mig2p [cytosol] (inhibits), Mig1p [cytosol] (inhibits)
   Mig1p and Mig2p are negative regulators of Suc2 [1,2,3]
- MALR [cytosol]: level 1 if not (S_45 = 1); otherwise 0
   inputs: Mig1p [cytosol] (inhibits)
   Mig1p negatively regulates MALR [1, 2, 3]
- ACS1 [cytosol]: level 1 if S_6 = 1; otherwise 0
   inputs: Cat8p [cytosol] (activates)
   Cat8p activates ACS1 [1, 2].
- Sip4p [cytosol]: level 1 if S_12 = 1 and S_54 = 1; otherwise 0
   inputs: Snf1p [cytosol] (activates), SIP4 [cytosol] (activates)
   Sn1p positively regulates Sip4p [1]. SIP4 positively regulates Sip4p [1]
- SFC1 [cytosol]: level 1 if S_6 = 1; otherwise 0
   inputs: Cat8p [cytosol] (activates)
   SFC1 is activated by Cat8p [1, 2].
- Gal4p [cytosol]: level 1 if S_25 = 1 and not (S_1 = 1); otherwise 0
   inputs: GAL4 [cytosol] (activates), Gal80p [cytosol] (inhibits)
   GAL4 positively regulates Gal4p [1]. Gal80p negatively regulates Gal4p [1].
- Snf3p [cytosol]: level 1 if S_11 = 1 and S_66 = 1; otherwise 0
   inputs: glucose_ext [extracellular] (activates), SNF3 [extracellular] (activates)
   Glucose_ext and SNF3 are required to activate Snf3p [1, 2, 3, 4, 5, 6].
- SCF_grr1 [cytosol]: level 1 if S_51 = 1; otherwise 0
   inputs: GRR1 [extracellular] (activates)
   GRR1 must be active for SCF_grr1 to be active [1, 2].
- GAL4 [cytosol]: level 1 if not (S_45 = 1); otherwise 0
   inputs: Mig1p [cytosol] (inhibits)
   GAL4 is negatively regulated by Mig1p [1, 2, 3].
- Rgt1p [cytosol]: level 1 if S_18 = 1 and (S_46 = 1 or S_70 = 1); otherwise 0
   inputs: Mth1p [cytosol] (activates), RGT1 [extracellular] (activates), Std1p [cytosol] (activates)
   RGT1 and either Mth1p or Std1p must be active to activate Rgt1p [1, 2, 3, 4].
- galactose_int [cytosol]: level 1 if S_34 = 1 and S_72 = 1; otherwise 0
   inputs: Gal2p [cytosol] (activates), galactose_ext [extracellular] (activates)
   Gal2p positively regulates galactose_int [1]. Galactose_ext positively regulates galactose_int [1]
- GAL7 [cytosol]: level 1 if S_25 = 1; otherwise 0
   inputs: GAL4 [cytosol] (activates)
   GAL7 is activated by GAL4 [1, 2, 3]
- IDP2 [cytosol]: level 1 if S_6 = 1; otherwise 0
   inputs: Cat8p [cytosol] (activates)
   Cat8p positively regulates IDP2 [1, 2]
- MLS1 [cytosol]: level 1 if S_6 = 1 or S_17 = 1; otherwise 0
   inputs: Sip4p [cytosol] (activates), Cat8p [cytosol] (activates)
   Cat8p positively regulates MLS1 [1, 2, 3]. Sip4p positively regulates MLS1 [1, 2, 3].
- GAL3 [cytosol]: level 1 if not (S_45 = 1); otherwise 0
   inputs: Mig1p [cytosol] (inhibits)
   Mig1 negatively regulates GAL3 [1, 2, 3]
- Gal11p [cytosol]: level 1 if S_8 = 1; otherwise 0
   inputs: GAL11 [extracellular] (activates)
   GAL11 positively regulates Gal11p [1]
- HXT3 [cytosol]: level 1 if not (S_26 = 1 and S_46 = 1); otherwise 0
   inputs: Mth1p [cytosol] (regulates), Rgt1p [cytosol] (inhibits)
   HXT3 has two negative regulators in this model: Mth1p and Rgt1p [1, 2, 3].
- Mig3p [cytosol]: level 1 if S_55 = 1 and not (S_54 = 1); otherwise 0
   inputs: MIG3 [cytosol] (activates), Snf1p [cytosol] (inhibits)
   Mig3p is activated by MIG3 and deactivated by Snf1p [1, 2, 3].
- GAL5 [cytosol]: level 1 if S_22 = 1; otherwise 0
   inputs: Gal4p [cytosol] (activates)
   Gal4p positively regulates GAL5 [1, 2, 3].
- Yck1p [cytosol]: level 1 if S_9 = 1; otherwise 0
   inputs: YCK1_2 [extracellular] (activates)
   YCK1/2 is a positive regulator of Yck1p [1, 2, 3].
- ICL1 [cytosol]: level 1 if S_6 = 1 or S_17 = 1; otherwise 0
   inputs: Sip4p [cytosol] (activates), Cat8p [cytosol] (activates)
   Cat8p positively regulates ICL1 [1, 2, 3]. Sip4p positively regulates ICL1 [1, 2, 3].
- Rgt2p [cytosol]: level 1 if S_11 = 1 and S_42 = 1; otherwise 0
   inputs: glucose_ext [extracellular] (activates), RGT2 [extracellular] (activates)
   Both extracellular glucose and RGT2 must be active for Rgt2p to be activated [1, 2, 3, 4, 5, 6].
- MalRp [cytosol]: level 1 if S_14 = 1 and S_60 = 1; otherwise 0
   inputs: MALR [cytosol] (activates), maltose_int [cytosol] (activates)
   maltose_int positively regulates MalRp [1]. MALR positively regulates MalRp [1]
- Mig1p [cytosol]: level 1 if S_20 = 1 and not (S_54 = 1); otherwise 0
   inputs: Snf1p [cytosol] (inhibits), MIG1 [extracellular] (activates)
   Mig1p is activated by MIG1 and deactivated by Snf1p [1, 2, 3].
- Mth1p [cytosol]: level 1 if S_63 = 1 and not (S_24 = 1) or S_63 = 1 and not (S_43 = 1 or S_23 = 1) or S_63 = 1 and not (S_40 = 1); otherwise 0
   inputs: MTH1 [cytosol] (activates), Yck1p [cytosol] (inhibits), Snf3p [cytosol] (inhibits), SCF_grr1 [cytosol] (inhibits), Rgt2p [cytosol] (inhibits)
   MTH1 activates Mth1p, while Rgt2p, SCF_grr1, Snf3p, and Yck1p are negative regulators of Mth1p [1, 2, 3, 4, 5, 6].
- HXT1 [cytosol]: level 1 if not (S_26 = 1 and (S_46 = 1 or S_70 = 1)); otherwise 0
   inputs: Mth1p [cytosol] (regulates), Rgt1p [cytosol] (inhibits), Std1p [cytosol] (regulates)
   HXT1 is repressed by Rgt1 in the presence of Std1 or Mth1 [1].
- MALS [cytosol]: level 1 if S_44 = 1 and not (S_45 = 1); otherwise 0
   inputs: Mig1p [cytosol] (inhibits), MalRp [cytosol] (activates)
   MalRp positively regulates MALS [1, 2, 3]. Mig1p negatively regulates MALS [1, 2, 3].
- HXT4 [cytosol]: level 1 if not (S_45 = 1 or S_26 = 1 and S_46 = 1); otherwise 0
   inputs: Mth1p [cytosol] (regulates), Mig1p [cytosol] (inhibits), Rgt1p [cytosol] (inhibits)
   Rgt1p and Mig1p are both negative regulators of HXT4 in the presence of Mth1p [1, 2, 3, 4]
- MEL1 [cytosol]: level 1 if S_22 = 1 or not (S_45 = 1 or S_22 = 1); otherwise 0
   inputs: Mig1p [cytosol] (inhibits), Gal4p [cytosol] (activates)
   Gal4p positively regulates GAL4 [1, 2, 3]. Mig1p negatively regulates MEL1 [1, 4, 5].
- Snf1p [cytosol]: level 1 if S_32 = 1 and S_52 = 1 and not (S_73 = 1); otherwise 0
   inputs: SNF1 [extracellular] (activates), Glc7Reg1 [cytosol] (inhibits), SNF4 [extracellular] (activates)
   SNF1 and SNF4 must both be present to activate Snf1p. Glc7Reg1 is a negative regulator dominant over both activators [1, 2, 3].
- MIG3 [cytosol]: level 1 if not (S_26 = 1); otherwise 0
   inputs: Rgt1p [cytosol] (inhibits)
   MIG3 is repressed by Rgt1 [1,2].
- Gal1p [cytosol]: level 1 if S_2 = 1; otherwise 0
   inputs: GAL1 [cytosol] (activates)
   GAL1 positively regulates Gal1p [1]
- MalTp [cytosol]: level 1 if S_58 = 1; otherwise 0
   inputs: MALT [extracellular] (activates)
   MALT positively regulates MalTp [1]
- maltose_int [cytosol]: level 1 if S_57 = 1 and S_59 = 1; otherwise 0
   inputs: MalTp [cytosol] (activates), maltose_ext [extracellular] (activates)
   MalTp positively regulates maltose_int [1]. Maltose_ext positively regulates maltose_int [1]
- CAT8 [cytosol]: level 1 if not (S_45 = 1); otherwise 0
   inputs: Mig1p [cytosol] (inhibits)
   Mig1p negatively regulates Cat8 [1, 2, 3, 4]
- PCK1 [cytosol]: level 1 if S_6 = 1; otherwise 0
   inputs: Cat8p [cytosol] (activates)
   Cat8p activates PCK1 [1, 2].
- MTH1 [cytosol]: level 1 if not (S_45 = 1 and S_7 = 1); otherwise 0
   inputs: Mig2p [cytosol] (regulates), Mig1p [cytosol] (inhibits)
   Repressed by Mig21 and Mig2 [1, 2].
- 4ORFs [cytosol]: level 1 if not (S_18 = 1); otherwise 0
   inputs: RGT1 [extracellular] (inhibits)
   RGT negatively regulates the 4ORFs [1, 2].
- GAL10 [cytosol]: level 1 if S_25 = 1; otherwise 0
   inputs: GAL4 [cytosol] (activates)
   GAL10 is activated by GAL4 [1, 2, 3]
- MIG2 [cytosol]: level 1 if not (S_26 = 1); otherwise 0
   inputs: Rgt1p [cytosol] (inhibits)
   MIG2 is repressed by Rgt1 [1,2].
- MDH2 [cytosol]: level 1 if S_6 = 1 or S_17 = 1; otherwise 0
   inputs: Sip4p [cytosol] (activates), Cat8p [cytosol] (activates)
   Cat8p positively regulates MDH2 [1, 2, 3]. Sip4p positively regulates MDH2 [1, 2, 3].
- HXT2 [cytosol]: level 1 if not (S_26 = 1 or S_45 = 1); otherwise 0
   inputs: Mig1p [cytosol] (inhibits), Rgt1p [cytosol] (inhibits)
   HXT2 is negatively regulated by Mig1p AND Rgt1p [1, 2, 3].
- Std1p [cytosol]: level 1 if S_27 = 1 and not (S_24 = 1) or S_27 = 1 and not (S_40 = 1) or S_27 = 1 and not (S_43 = 1 or S_23 = 1); otherwise 0
   inputs: Yck1p [cytosol] (inhibits), STD1 [extracellular] (activates), Snf3p [cytosol] (inhibits), SCF_grr1 [cytosol] (inhibits), Rgt2p [cytosol] (inhibits)
   STD1 activates Std1p, while Rgt2p, SCF_grr1, Snf3p, and Yck1p are negative regulators of Std1p [1, 2, 3, 4, 5, 6].
- HXT5 [cytosol]: level 1 if not (S_26 = 1); otherwise 0
   inputs: Rgt1p [cytosol] (inhibits)
   Rgt1p negatively regulates HXT5 [1, 2]
- Gal2p [cytosol]: level 1 if S_53 = 1; otherwise 0
   inputs: GAL2 [extracellular] (activates)
   GAL2 positively regulates Gal2p [1]
- Glc7Reg1 [cytosol]: level 1 if S_29 = 1 and S_11 = 1 and S_15 = 1; otherwise 0
   inputs: glucose_ext [extracellular] (activates), GLC7 [extracellular] (activates), REG1 [extracellular] (activates)
   To activate the Glc7Reg1 complex, extracellular glucose must be present as well as the components of the complex. In this model, Glc7 AND Glucose_ext AND Reg1 must be active to activate Glc7Reg1 [1,2,3,4].